Organism: Homo sapiens
Source: CollecTRI2
Regulator class: candidate transcription cofactor
Content: signed links from curated resources and from text mining of abstracts (ExTRI2); counts in brackets are statements of an increase or a decrease

Activated targets (2):
- PAX5 (paired box 5): ExTRI2; PMID 31495782
- IL6 (interleukin 6): ExTRI2; PMID 12413693

Repressed targets (1):
- MAPK1 (mitogen-activated protein kinase 1): ExTRI2; PMID 35252187

Targets with no sign in the literature, given a positive sign by the database's default rules (5):
- H19 (H19 imprinted maternally expressed transcript): ExTRI2; PMID 18550811
- IGF2 (insulin like growth factor 2): ExTRI2; PMID 18550811
- MYC (MYC proto-oncogene, bHLH transcription factor): ExTRI2; PMID 18550811
- PDGFRA (platelet derived growth factor receptor alpha): ExTRI2; PMID 36052535
- PDS5A (PDS5 cohesin associated factor A): ExTRI2; PMID 36052535

Regulator: STAG1 (STAG1 cohesin complex component)
